Pathway figure: Proposed model of the SubAB-induced apoptosis signaling pathway
Paper: Novel Subtilase Cytotoxin Produced by Shiga-Toxigenic Escherichia coli Induces Apoptosis in Vero Cells via Mitochondrial Membrane Damage . Gen Matsuura, et al. Infect Immun. 2009 Jul;77(7):2919-2924. PMC2708566, F9
Candidate Homo sapiens genes, from OCR of the figure and alias matching: APAF1, HSPA5

Caption: Proposed model of the SubAB-induced apoptosis signaling pathway. See text for additional details.
